squalene--hopanol cyclase
Rhea reaction RHEA:16561

Enzyme classification: EC 4.2.1.129, squalene--hopanol cyclase
Equation: squalene + H2O = hopan-22-ol
Left side:
- squalene: CHEBI:15440; formula C30H50, charge 0; SMILES CC(C)=CCC/C(C)=C/CC/C(C)=C/CC/C=C(\C)CC/C=C(\C)CCC=C(C)C
- H2O [water]: CHEBI:15377; formula H2O, charge 0; SMILES O
Right side:
- hopan-22-ol: CHEBI:36484; formula C30H52O, charge 0; SMILES CC(C)(O)[C@H]1CC[C@]2(C)[C@H]3CC[C@@H]4[C@@]5(C)CCCC(C)(C)[C@@H]5CC[C@@]4(C)[C@]3(C)CC[C@@H]12
Reaction SMILES (left to right): CC(C)=CCC/C(C)=C/CC/C(C)=C/CC/C=C(\C)CC/C=C(\C)CCC=C(C)C.[H]O[H]>>[H][C@]12CC[C@@]3([H])[C@@](C)(CC[C@@]4([H])C(C)(C)CCC[C@]34C)[C@]1(C)CC[C@@]1([H])[C@@H](C(C)(C)O)CC[C@]21C
Status: approved, chemically balanced.
Cross-references: MetaCyc RXN-4961; KEGG R07323

Enzymes curated in Swiss-Prot (5 proteins, 5 organisms):
- Alicyclobacillus acidocaldarius subsp. acidocaldarius (strain ATCC 27009 / DSM 446 / BCRC 14685 / JCM 5260 / KCTC 1825 / NBRC 15652 / NCIMB 11725 / NRRL B-14509 / 104-IA) (Bacillus acidocaldarius): shc, Squalene--hopene cyclase (P33247; physiological direction left-to-right; experimental; PMID:12031670)
- Bradyrhizobium diazoefficiens (strain JCM 10833 / BCRC 13528 / IAM 13628 / NBRC 14792 / USDA 110): shc, Squalene--hopene cyclase (P54924)
- Schizosaccharomyces japonicus (strain yFS275 / FY16936) (Fission yeast): shc1, Squalene-hopene cyclase (B6K412; physiological direction left-to-right; curator inference; PMID:34353908)
- Sinorhizobium fredii (strain NBRC 101917 / NGR234): shc, Probable squalene--hopene cyclase (P55348)
- Zymomonas mobilis subsp. mobilis (strain ATCC 31821 / ZM4 / CP4): shc, Squalene--hopene cyclase (P33990)

Literature: PMID:15136801, PMID:21531832, PMID:15056909
